A KEGG ortholog group

## Pathways
* Meiosis - yeast (map04113)

## Functional classification
* KEGG Orthology (KO) > Brite Hierarchies > Protein families: metabolism > Protein kinases
* Enzymes > 2. Transferases > 2.7  Transferring phosphorus-containing groups > 2.7.11  Protein-serine/threonine kinases > 2.7.11.1  non-specific serine/threonine protein kinase
* Protein kinases > Serine/threonine kinases: CMGC group > RCK family [OT]

Name of this ortholog: meiosis induction protein kinase IME2/SME1
KEGG ortholog K12765
Symbol: IME2
EC: 2.7.11.1

## Genes in model organisms
* Saccharomyces cerevisiae (budding yeast): IME2
* Schizosaccharomyces pombe (fission yeast): mde3, pit1

## Cross-references
* COG: COG0515

## References
* Kassir Y et al. Transcriptional regulation of meiosis in budding yeast. Int Rev Cytol 224:111-71 (2003) doi:10.1016/S0074-7696(05)24004-4
* Brush GS et al. Yeast IME2 functions early in meiosis upstream of cell cycle-regulated SBF and MBF targets. PLoS One 7:e31575 (2012) doi:10.1371/journal.pone.0031575
